C6: pathway-derived functional interactions
Reactome functional interaction network. Organism: Homo sapiens.

- C6 is functionally linked, without direction, to [same complex, same reaction, shared input] C8A, C8B, C8G, C9, CLU.
- C6 is functionally linked, without direction, to [same complex, shared input] C5, C7, CD59, CFP, VTN.